Candidate Homo sapiens genes, from OCR of the figure and alias matching: FBN1, TGFBR1, TGFBR2, SMAD2, SMAD3, SMAD4, RHOA

Caption: TGFβ signalling pathway. Fibrillin-1 (FBN1), as a major component of the extracellular matrix, interacts with large latent TGFβ-binding protein (LTBP) which sequesters TGFβ1 and thus prevents excessive TGFβ1 signalling. Binding of TGFβ1 to TGFBR2 leads to phosphorylation and activation of TGFBR1, resulting in activation of Smad2/3 transcription factors. After association with Smad4, these transcription factors enter the nucleus and increase the transcription of several target genes (canonical pathway). Additionally, TGFβ1 induces other (noncanonical) pathways, including for example the mitogen-activated protein kinase (MAPK), PP2A or RhoA cascades. Both defective FBN1 as well as heterozygous mutations in TGFBR1/TGFBR2 were shown to result in increased TGFβ1 signalling, promoting aneurysm formation. Angiotensin II (AngII) regulates TGFβ activation and signalling through the angiotensin II type 1 receptor (AT1R). The AT1R blocker Losartan was found to down-regulate TGFβ signalling and is currently evaluated as a therapeutic option for MFS.
Paper: Genetic Dissection of Marfan Syndrome and Related Connective Tissue Disorders: An Update 2012. S. Hoffjan. Mol Syndromol. 2012 Aug;3(2):47-58. PMC3542934, F1
Pathway figure: TGFB signalling pathway
